REPIN1 (replication initiator 1)
Homo sapiens, CollecTRI2

Regulator class: DNA-binding transcription factor
Content: signed links from curated resources and from text mining of abstracts (ExTRI2); counts in brackets are statements of an increase or a decrease

Activated targets (1):
- LCN2 (lipocalin 2): ExTRI2; PMID 24760138, 37749079, 28736440

Repressed targets (1):
- DBH (dopamine beta-hydroxylase): TFactS

Targets with no sign in the literature, given a positive sign by the database's default rules (11):
- AKT1 (AKT serine/threonine kinase 1): ExTRI2; PMID 24760138
- DHFR (dihydrofolate reductase): ExTRI2; PMID 2247056, 26124052
- HMOX1 (heme oxygenase 1): ExTRI2; PMID 8288554
- PPARG (peroxisome proliferator activated receptor gamma): ExTRI2; PMID 24760138
- RARRES2 (retinoic acid receptor responder 2): ExTRI2; PMID 24760138
- RGN (regucalcin): ExTRI2; PMID 8979263
- SLC2A1 (solute carrier family 2 member 1): ExTRI2; PMID 20727851
- SLC2A2 (solute carrier family 2 member 2): ExTRI2; PMID 24760138
- SLC2A4 (solute carrier family 2 member 4): ExTRI2; PMID 20727851
- SNAP23 (synaptosome associated protein 23): ExTRI2; PMID 24760138
- VAMP4 (vesicle associated membrane protein 4): ExTRI2; PMID 24760138
